Organism: Homo sapiens
Source: DisGeNet, disease

Members (4):
- FGD1, LMNA, PTHLH, TP63

Category: Congenital Foot Deformity